# L-proline biosynthesis I (PROSYN-PWY)

Organism: Pseudomonas aeruginosa PAO1
Source: PAMDB

## Proteins
Gamma-glutamyl phosphate reductase (proA, PA4007); Glutamate 5-kinase (proB, PA4565); Pyrroline-5-carboxylate reductase (proC, PA0393)

## Metabolites
Hydrogen ion; ATP; ADP; Water; NADPH; NADP+; phosphate; L-Proline; L-glutamate; (S)-1-pyrroline-5-carboxylate; L-Glutamic-gamma-semialdehyde; γ-L-glutamyl 5-phosphate